A biochemical reaction

Equation
D-threo-Aldose + NAD+ <=> D-threo-Aldono-1,5-lactone + NADH + H+

Compounds
NAD+ (C00003, C21H28N7O14P2)
NADH (C00004, C21H29N7O14P2)
H+ (C00080, H)
D-threo-Aldose (C02143, C5H9O5R)
D-threo-Aldono-1,5-lactone (C16581, C5H7O5R)

Substrate-product pairs
NAD+ / NADH (RC00001)
D-threo-Aldose / D-threo-Aldono-1,5-lactone (RC00066)

Name of this reaction: D-threo-aldose:NAD+ 1-oxidoreductase
KEGG reaction R07148

Enzymes
D-threo-aldose 1-dehydrogenase (EC 1.1.1.122)

Cross-references
RHEA: 19648
